Mini Review on Molecules Inducing Caspase-Independent Cell Death: A New Route to Cancer Therapy
A Mini Review on Molecules Inducing Caspase-Independent Cell Death: A New Route to Cancer Therapy. Kakali Bhadra. Molecules. 2022 Oct;27(19):6401. PMC9572491, F1

A schematic representation depicting the molecular pathways with the biomarkers of caspase-dependent programmed cell death: intrinsic and extrinsic pathways. [The intrinsic pathway (LHS in the figure) begins inside a cell that is mitochondrial-mediated, where apoptosis is initiated when cellular stresses caused by damage of DNA, shock due to heat and oxidative stress, causing the release of cytochrome c or Smac/DIABLO from the mitochondrial intermembrane space to the cytosol, takes place. Release of cytochrome c is achieved by Bcl2 protein family (Bax, Bid), which translocate to the mitochondria, and/or oligomerize within mitochondrial membranes, forming pores which in turn releases cytochrome c to the cytoplasm from the mitochondrial intermembrane space. Released cytochrome c, in turn, binds to Apaf-1, a cytosolic protein that normally exists as an inactive monomer. The binding of cytochrome c induces a conformational change in Apaf-1, allowing it to bind the nucleotide dATP or ATP. The nucleotide binding to the Apaf-1–cytochrome c complex triggers its oligomerization to form the apoptosome (a high molecular weight heptameric compound). Apoptosome activates caspase-9, which then cleaves, and thereby, activates the effector caspases, caspases-3 and -7. DNA damage and other stress signals may trigger the increase of p53 proteins. The extrinsic pathway (RHS in the figure) begins outside a cell that is receptor-mediated and initiated by receptor ligation, trimerization and recruitment of adapter molecules like FADD and TRADD to the death domain (DD), forming a complex known as the death-inducing signaling complex (DISC). Procaspase-8 then binds to the death effector domains (DED) of the adaptor molecules, which is then followed by oligomerization and activation of caspase-8. Caspase-8 then either directly activates the executioner caspases-3 and -7 or activates the cytosolic protein, Bid, to translocate into the mitochondria, causing the release of cytochrome c].

Automatic matches of the figure's words to Homo sapiens gene names (unchecked): BAX, BCL2, BID, FAS
Automatic matches of the figure's words to Mus musculus gene names (unchecked): Bax, Bcl2, Bid, Fasl, Fas, fa
